One subsystem of OptFlux repository model iMA871, a genome-scale metabolic model of an organism that the file does not name: 1 reaction and 1 gene.

1. L-Lactate dehydrogenase, EC 1.1.1.27
   L-Lactate + NAD(+)_C21H27N7O14P2 → Pyruvate_C3H4O3 + NADH_C21H29N7O14P2  (cytoplasm)
   Genes: g137087

Subsystem: L-lactate